EC 1.2.1.62: 4-formylbenzenesulfonate dehydrogenase (BRENDA)
Reaction: 4-formylbenzenesulfonate + NAD+ + H2O = 4-Sulfobenzoate + NADH + H+
Class: Oxidoreductases > Acting on the aldehyde or oxo group of donors > With NAD+ or NADP+ as acceptor
Synonyms: 4-sulfobenzaldehyde dehydrogenase, SYDDH
KEGG pathways: Microbial metabolism in diverse environments
MetaCyc pathways: 4-toluenesulfonate degradation I

Protein:
- Comamonas testosteroni, Comamonas testosteroni T-2 [Junker 1996, Junker 1997, Schläfli Oppenberg 1995]

Natural substrates and products:
- 4-formylbenzenesulfonate + NAD+ + H2O -> 4-sulfobenzoate + NADH; Comamonas testosteroni, Comamonas testosteroni PSB-4, Comamonas testosteroni T-2, Comamonas testosteroni TER-1: [Junker 1996, Junker 1997, Schläfli Oppenberg 1995]

Cofactors:
- NAD+; Comamonas testosteroni [Junker 1996, Junker 1997, Schläfli Oppenberg 1995]

Specific activity:
- 30 µmol/min/mg; Comamonas testosteroni [Junker 1997]

Source tissue:
- cell culture; Comamonas testosteroni [Junker 1996, Junker 1997, Schläfli Oppenberg 1995]

Stability:
- unstable in cell extracts; Comamonas testosteroni [Schläfli Oppenberg 1995]

Purification:
- to homogeneity, 2step chromatography; Comamonas testosteroni [Junker 1997]

Names used:
- SYDDH; Comamonas testosteroni [Schläfli Oppenberg 1995]

References:
[Junker 1996] Junker, F.; Saller, E.; Schläfli Oppenberg, H.R.; Kroneck, P.M.H.; Leisinger, T.; Cook, A.M. Degradative pathways for p-toluenecarboxylate and p-toluenesulfonate and their multicomponent oxygenases in Comamonas testosteroni strains PSB-4 and T-2 (1996), Microbiology, 142, 2419-2427.
[Junker 1997] Junker, F.; Kiewitz, R.; Cook, A.M. Characterization of the p-toluenesulfonate operon tsaMBCD and tsaR in Comamonas testosteroni T-2 (1997), J. Bacteriol., 179, 919-927.
[Schläfli Oppenberg 1995] Schläfli Oppenberg, H.R.; Chen, G.; Leisinger, T.; Cook, A.M. Regulation of the degradative pathways from 4-toluenesulphonate and 4-toluenecarboxylate to protocatechuate in Comamonas testosteroni T-2 (1995), Microbiology, 141, 1891-1899.